Reaction: NADH (MNXM10) + 4-pyridoxolactone (MNXM1896) + H(+) (MNXM1) = pyridoxal (MNXM311) + NAD(+) (MNXM8)
Mass and charge balanced.
Compounds:
- NADH (MNXM10; chebi:57945), C21H27N7O14P2, charge -2, SMILES NC(=O)C1=CN([C@@H]2O[C@H](COP(=O)([O-])OP(=O)([O-])OC[C@H]3O[C@@H](N4C=NC5=C4N=CN=C5N)[C@H](O)[C@@H]3O)[C@@H](O)[C@H]2O)C=CC1
- 4-pyridoxolactone (MNXM1896; chebi:16871), C8H7NO3, charge 0, SMILES CC1=C(O)C2=C(C=N1)COC2=O
- H(+) (MNXM1; mnx:PROTON), H, charge 1, SMILES [H+]
- pyridoxal (MNXM311; chebi:17310), C8H9NO3, charge 0, SMILES CC1=C(O)C(C=O)=C(CO)C=N1
- NAD(+) (MNXM8; chebi:57540), C21H26N7O14P2, charge -1, SMILES NC(=O)C1=CC=C[N+]([C@@H]2O[C@H](COP(=O)([O-])OP(=O)([O-])OC[C@H]3O[C@@H](N4C=NC5=C4N=CN=C5N)[C@H](O)[C@@H]3O)[C@@H](O)[C@H]2O)=C1

The same reaction in each source database:
- KEGG: Pyridoxal + NAD+ <=> 4-Pyridoxolactone + NADH + H+
- MetaCyc: pyridoxal + NAD+ => 4-pyridoxolactone + NADH + H+
- Rhea: pyridoxal + NAD(+) = 4-pyridoxolactone + NADH + H(+)
- SABIO-RK: NAD+ + Pyridoxal = NADH + H+ + 4-Pyridoxolactone
- ModelSEED: NAD + Pyridoxal = NADH + H+ + 4-Pyridoxolactone

Names: pyridoxal:NAD+ 4-oxidoreductase; Pyridoxal:NAD+ 4-oxidoreductase; R01707; pyridoxal 4-dehydrogenase; pyridoxal dehydrogenase
EC numbers: 1.1.1.107 (pyridoxal 4-dehydrogenase)
Source identifiers: KEGG R01707, MetaCyc PYRIDOXAL-4-DEHYDROGENASE-RXN, Rhea 21336, SABIO-RK 1819, ModelSEED rxn01248
MetaNetX MNXR107136
